Automatic matches of the figure's words to Homo sapiens gene names (unchecked): IL1A, SELE, CXCL5, IL1B, SELL, SELP, CXCL3, CXCL2, CXCL14, CXCL8, CXCL12, CXCL6, CXCL1, CXCL13, CXCL10, CXCL11, CXCL9, PPBP, PF4

Caption: Platelets have activities that span the continuum from acute inflammation to adaptive immune responses. (A) Activated platelets can mediate inflammatory and immune responses using a variety of molecular mechanisms, including release of stored chemokines (β-thromboglobulin, platelet factor 4, ENA-78, Gro α, RANTES, SDF1α, and others), cytokines (HMBG1), and growth factors (PDGF, others). Activated platelets also synthesize lipid mediators including thromboxane A2 and PAF, which have inflammatory and immune activities. The spectrum of inflammatory factors released from activated platelets is reviewed in Refs. and . (B) In addition to lipid mediators, platelets rapidly synthesize IL-1β. This occurs via a regulated post-transcriptional pathway. IL-1β can then remain cell associated or be released in solution or in association with microvessicles. When synthesized by activated platelets in vitro, IL-1β is deposited in fibrin clots; if this occurs in vivo, clots and thrombi may act as local reservoirs for the cytokine. Platelet-derived IL-1β can signal human endothelial cells, leading to synthesis of adhesion molecules and chemokines that mediate PMN accumulation and activation (). Platelets can also induce inflammatory responses by display of CD40 ligand (CD40L), which is recognized by CD40 on the surfaces of endothelial cells (). (C) Activated platelets display P-selectin, which can mediate their adhesion to monocytes by binding to PSGL-1 on the leukocyte surfaces. P-selectin acts in concert with other adhesion molecules on the platelet plasma membrane and with chemokines and cytokines released by the platelets to mediate intercellular signaling and inflammatory gene expression by the target leukocytes. Activated platelets can also bind to PMNs (see ) and lymphocytes and alter their responses (reviewed in Refs. and ). (D) Activated platelets can signal functional changes in dendritic cells using multiple molecular pathways, and can potentially also influence differentiation of monocyte precursors to dendritic cells or macrophages (reviewed in Ref. ). This figure was modified from Ref. with permission.
Paper: Amicus or Adversary. Fernando A. Bozza, et al. Am J Respir Cell Mol Biol. 2009 Feb;40(2):123-134. PMC2633137, Figure 3.
Pathway figure: Amicus or Adversary
